Organism: Homo sapiens
Source: CORUM
Cell line: Human oral precancerous lesion dysplastic oral keratinocyte (DOK) cells
Purification: coimmunoprecipitation
Reference: PMID 29275566

Subunits (2):
- ETS1 (ETS proto-oncogene 1, transcription factor): Protein C-ets-1
- PRRX1 (paired related homeobox 1): Paired mesoderm homeobox protein 1

Complex: ETS1-PRX1 complex
In oral precancerous lesion cells, Ets1 directly regulates Prx1 expression and nicotine might promote the development of oral precancerous lesion by magnifying the positive feedback signal pathway between Ets1 and Prx1 (PMID:29275566)
Functions: regulation of DNA-templated transcription; response to nicotine
Disease: OMIM:188890 Tobacco addiction (PMID:29275566)
